hsa-miR-545-5p
Homo sapiens, miRTarBase

Content: experimentally tested microRNA to target interactions; genes are those of the organism named

Weak evidence from HITS-CLIP, PMID 19536157 (5):
- RBM41 (RNA binding motif protein 41)
- STX1B (syntaxin 1B)
- GABRA2 (gamma-aminobutyric acid type A receptor subunit alpha2)
- SERINC3 (serine incorporator 3)
- FAM13B (family with sequence similarity 13 member B)

Weak evidence from HITS-CLIP, PMID 23313552 (1):
PODXL

Weak evidence from HITS-CLIP, PMID 23706177 (1):
DCAF17

Weak evidence from HITS-CLIP, PMID 23824327 (7):
- BNC2 (basonuclin zinc finger protein 2)
- FGD4 (FYVE, RhoGEF and PH domain containing 4)
- IGFBP5 (insulin like growth factor binding protein 5)
- LRIG1 (leucine rich repeats and immunoglobulin like domains 1)
- SYT2 (synaptotagmin 2)
- TMEM33 (transmembrane protein 33)
- ZNF426 (zinc finger protein 426)

Weak evidence from HITS-CLIP, PMID 28735896 (1):
MET

Weak evidence from PAR-CLIP, PMID 20371350 (19):
- ABHD17C (abhydrolase domain containing 17C, depalmitoylase)
- BAG4 (BAG cochaperone 4)
- CMTM6 (CKLF like MARVEL transmembrane domain containing 6)
- CNTLN (centlein)
- DIPK1A (divergent protein kinase domain 1A)
- HNRNPAB (heterogeneous nuclear ribonucleoprotein A/B)
- MPZL1 (myelin protein zero like 1)
- NBPF12 (NBPF member 12)
- PHAX (phosphorylated adaptor for RNA export)
- PHF3 (PHD finger protein 3)
- RIPK4 (receptor interacting serine/threonine kinase 4)
- RREB1 (ras responsive element binding protein 1)
- SKIC3 (SKI3 subunit of superkiller complex)
- SLC30A9 (solute carrier family 30 member 9)
- SPAG1 (sperm associated antigen 1)
- SRSF6 (serine and arginine rich splicing factor 6)
- TAF7 (TATA-box binding protein associated factor 7)
- TTLL5 (tubulin tyrosine ligase like 5)
- ZNF678 (zinc finger protein 678)

Weak evidence from PAR-CLIP, PMID 21572407 (12):
VPS33A, APP, SLC7A2, NAPG, PHEX, MORC3, ADORA2B, KBTBD6, DYRK2, PLEKHA3, CCND2, MARVELD2

Weak evidence from PAR-CLIP, PMID 22012620 (7):
ACVR2B, STS, RAB37, USP48, DGKH, MCMBP, PARM1

Weak evidence from PAR-CLIP, PMID 22100165 (6):
MRPL17 SLC44A1 CEPT1 GXYLT2 WNK3 TNFSF15

Weak evidence from PAR-CLIP, PMID 22291592 (1):
MKRN3

Weak evidence from PAR-CLIP, PMID 23446348 (10):
- CLIC4 (CLIC family member 4)
- RNF111 (ring finger protein 111)
- PEX5L (peroxisomal biogenesis factor 5 like)
- SMG1 (SMG1 nonsense mediated mRNA decay associated PI3K related kinase)
- ACTR2 (actin related protein 2)
- TM9SF3 (transmembrane 9 superfamily member 3)
- DEK (DEK proto-oncogene)
- ZNF460 (zinc finger protein 460)
- RARB (retinoic acid receptor beta)
- DYNLL2 (dynein light chain LC8-type 2)

Weak evidence from PAR-CLIP, PMID 23592263 (40):
- AHR (aryl hydrocarbon receptor)
- AKIRIN1 (akirin 1)
- AP1G1 (adaptor related protein complex 1 subunit gamma 1)
- AP3D1 (adaptor related protein complex 3 subunit delta 1)
- ARID2 (AT-rich interaction domain 2)
- CNOT6L (CCR4-NOT transcription complex subunit 6 like)
- COIL (coilin)
- FHIP2A (FHF complex subunit HOOK interacting protein 2A)
- FXN (frataxin)
- GXYLT1 (glucoside xylosyltransferase 1)
- HOXC13 (homeobox C13)
- IGF2R (insulin like growth factor 2 receptor)
- KIAA1191 (KIAA1191)
- KIF2C (kinesin family member 2C)
- KIF3A (kinesin family member 3A)
- LATS2 (large tumor suppressor kinase 2)
- MCL1 (MCL1 apoptosis regulator, BCL2 family member)
- MID1 (midline 1)
- MTDH (metadherin)
- MYLIP (myosin regulatory light chain interacting protein)
- NAP1L1 (nucleosome assembly protein 1 like 1)
- NDUFB6 (NADH:ubiquinone oxidoreductase subunit B6)
- NIN (ninein)
- PEG10 (paternally expressed 10)
- PLAGL2 (PLAG1 like zinc finger 2)
- PRR14L (proline rich 14 like)
- PURB (purine rich element binding protein B)
- SLC35F5 (solute carrier family 35 member F5)
- TAX1BP1 (Tax1 binding protein 1)
- TMEM68 (transmembrane protein 68)
- TSC22D2 (TSC22 domain family member 2)
- UBXN2B (UBX domain protein 2B)
- UGCG (UDP-glucose ceramide glucosyltransferase)
- WNT10B (Wnt family member 10B)
- XRCC6 (X-ray repair cross complementing 6)
- YWHAZ (tyrosine 3-monooxygenase/tryptophan 5-monooxygenase activation protein zeta)
- ZBTB33 (zinc finger and BTB domain containing 33)
- ZIC5 (Zic family zinc finger 5)
- ZNF573 (zinc finger protein 573)
- ZNF99 (zinc finger protein 99)

Weak evidence from PAR-CLIP, PMID 24398324 (1):
- ITPRID2 (ITPR interacting domain containing 2)

Weak evidence from PAR-CLIP, PMID 26701625 (3):
- JADE2 (jade family PHD finger 2)
- TRIR (telomerase RNA component interacting RNase)
- SHLD2 (shieldin complex subunit 2)

Weak evidence from PAR-CLIP, PMID 27292025 (4):
ARHGEF26 GMNN NUCB1 SH3TC2
